One subsystem of iECs_1301, a genome-scale metabolic model of Escherichia coli O157:H7 str. Sakai: 9 reactions and 8 genes.

1. Aminoacetone:oxygen oxidoreductase(deaminating)(flavin-containing), EC 1.4.3.4, 1.4.3.21, 1.4.3.6
   Aminoacetone + H2O + O2 → Hydrogen peroxide + Methylglyoxal + Ammonium  (cytosol)
   Rhea 28187, 28189; KEGG R02529; MetaNetX MNXR95149

2. Aldose reductase (methylglyoxal), EC 1.1.1.-
   H+ + Methylglyoxal + NADPH → Acetol cytosol + NADP+  (cytosol)
   Genes: ECs3896 or ECs0203 or ECs2490 or ECs3885
   Rhea 27986, 27988; KEGG R02528; MetaNetX MNXR95788

3. Glyoxalase III, EC 4.2.1.130
   H2O + Methylglyoxal → H+ + D-Lactate  (cytosol)
   Rhea 27757, 27755; KEGG R09796; MetaNetX MNXR100354

4. D-Lactaldehyde:NAD+ 1-oxidoreductase, EC 1.1.1.79, 1.1.1.78
   H+ + Methylglyoxal + NADH → D-Lactaldehyde + NAD+  (cytosol)
   Genes: ECs4874
   Rhea 24531, 24529; KEGG R02527; MetaNetX MNXR101008

5. Lacaldehyde reductase (R-propane-1,2-diol forming), EC 1.1.1.77
   H+ + D-Lactaldehyde + NADH ⇌ (R)-Propane-1,2-diol + NAD+  (cytosol)
   Rhea 23872, 23874; KEGG R03080; MetaNetX MNXR95713

6. L-Lactaldehyde:NADP+ 1-oxidoreductase, EC 1.1.1.283, 1.2.1.49
   H+ + Methylglyoxal + NADPH → L-Lactaldehyde + NADP+  (cytosol)
   Rhea 21750, 21749; KEGG R02260; MetaNetX MNXR101010

7. Lactoylglutathione lyase, EC 4.4.1.5
   Reduced glutathione + Methylglyoxal → (R)-S-Lactoylglutathione  (cytosol)
   Genes: ECs2360
   Rhea 19071, 19072; KEGG R02530; MetaNetX MNXR100355

8. Hydroxyacylglutathione hydrolase, EC 3.1.2.6
   H2O + (R)-S-Lactoylglutathione → Reduced glutathione + H+ + D-Lactate  (cytosol)
   Genes: ECs0208
   Rhea 25246, 25247; KEGG R01736; MetaNetX MNXR100353

9. Methylglyoxal synthase, EC 4.2.3.3
   Dihydroxyacetone phosphate → Methylglyoxal + Phosphate  (cytosol)
   Genes: ECs1047
   Rhea 17939, 17938; KEGG R01016; MetaNetX MNXR101551

Subsystem: Methylglyoxal Metabolism